Left side:
- a 3-acyl-sn-glycerol [3-acyl-sn-glycerol]: CHEBI:64760; formula C4H7O4R, charge 0; SMILES *C(=O)OC[C@H](O)CO
- a 1,2-diacyl-sn-glycero-3-phosphoethanolamine [1,2-diacyl-sn-glycero-3-phosphoethanolamine zwitterion]: CHEBI:64612; formula C7H12NO8PR2, charge 0; SMILES [1*]C(=O)OC[C@H](COP(=O)([O-])OCC[NH3+])OC([2*])=O
Right side:
- a 1,3-diacyl-sn-glycerol [1,3-diacyl-sn-glycerol]: CHEBI:77272; formula C5H6O5R2, charge 0; SMILES [1*]C(=O)OC[C@@H](O)COC([2*])=O
- a 1-acyl-sn-glycero-3-phosphoethanolamine [1-acyl-sn-glycero-3-phosphoethanolamine zwitterion]: CHEBI:64381; formula C6H13NO7PR, charge 0; SMILES [1*]C(=O)OC[C@@H](O)COP(=O)([O-])OCC[NH3+]
Reaction SMILES (left to right): *C(=O)OC[C@H](O)CO.[1*]C(=O)OC[C@H](COP(=O)([O-])OCC[NH3+])OC([2*])=O>>[1*]C(=O)OC[C@@H](O)COC([2*])=O.[1*]C(=O)OC[C@@H](O)COP(=O)([O-])OCC[NH3+]
Status: approved, chemically balanced.

Literature: PMID:17626977

These participants make up RHEA:39871: a 3-acyl-sn-glycerol + a 1,2-diacyl-sn-glycero-3-phosphoethanolamine = a 1,3-diacyl-sn-glycerol + a 1-acyl-sn-glycero-3-phosphoethanolamine
